Pathway figure: Pueraria lobata Potentially Treating Prostate Cancer on Single-Cell Level by Network Pharmacology and AutoDock: Clinical Findings and Drug Targets
Paper: Pueraria lobata Potentially Treating Prostate Cancer on Single-Cell Level by Network Pharmacology and AutoDock: Clinical Findings and Drug Targets. Yongfeng Mo, et al. Comput Math Methods Med. 2022;2022:3758219. PMC9705089, F4

Caption: Drug–active monomer–target pathway network. (a–d) The four active components of PL were 3′-methoxydaidzein, beta-sitosterol, daidzein-4,7-diglucoside, and formononetin. (e) Venn diagram of differential genes and drug targets. (f) Drug–active monomer–target pathway network diagram. The yellow–brown prism is the PL, the rectangle represents the four active components, the green ellipse is the intersection target gene, and the red triangle is the KEGG pathway.
